MNXR158839: L-Thyroxine Iodohydrolase (Reducing)

Reaction: 3,3',5-triiodo-L-thyronine (MNXM1013) + iodide (MNXM1371248) + NADP(+) (MNXM5) = L-thyroxine (MNXM726865) + NADPH (MNXM738702)
Mass and charge balanced.
Compounds:
- 3,3',5-triiodo-L-thyronine (MNXM1013; chebi:533015), C15H12I3NO4, charge 0, SMILES [NH3+][C@@H](CC1=CC(I)=C(OC2=CC=C(O)C(I)=C2)C(I)=C1)C(=O)[O-]
- iodide (MNXM1371248; chebi:16382), I, charge -1, SMILES [I-]
- NADP(+) (MNXM5; chebi:58349), C21H25N7O17P3, charge -3, SMILES NC(=O)C1=CC=C[N+]([C@@H]2O[C@H](COP(=O)([O-])OP(=O)([O-])OC[C@H]3O[C@@H](N4C=NC5=C4N=CN=C5N)[C@H](OP(=O)([O-])[O-])[C@@H]3O)[C@@H](O)[C@H]2O)=C1
- L-thyroxine (MNXM726865; chebi:58448), C15H11I4NO4, charge 0, SMILES [NH3+][C@@H](CC1=CC(I)=C(OC2=CC(I)=C(O)C(I)=C2)C(I)=C1)C(=O)[O-]
- NADPH (MNXM738702; chebi:57783), C21H26N7O17P3, charge -4, SMILES NC(=O)C1=CN([C@@H]2O[C@H](COP(=O)([O-])OP(=O)([O-])OC[C@H]3O[C@@H](N4C=NC5=C4N=CN=C5N)[C@H](OP(=O)([O-])[O-])[C@@H]3O)[C@@H](O)[C@H]2O)C=CC1

The same reaction in each source database:
- BiGG HMR_6854 (L-Thyroxine Iodohydrolase (Reducing)): Nicotinamide adenine dinucleotide phosphate - reduced + L-Thyroxine = Nicotinamide adenine dinucleotide phosphate + I c + Triiodothyronine
- VMH HMR_6854: Nicotinamide adenine dinucleotide phosphate + iodide + 3,3,5-triiodo-L-thyronine => Nicotinamide adenine dinucleotide phosphate - reduced + L-thyroxine
- VMH HMR_6855: Nicotinamide adenine dinucleotide phosphate + 3,3,5-triiodo-L-thyronine + iodide => Nicotinamide adenine dinucleotide phosphate - reduced + L-thyroxine
